# Chromosome partition
Organism: Homo sapiens
Source: UniProt keyword, keyword

Members (46):
- ARL8A, BIRC5, BUB1, BUB3, C9orf78, CEP85, CIAO1, CIAO2A, CIAO2B, CTCF, DDX3X, DSN1, ERCC2, ESPL1, INCENP, KIF2C, KNL1, MAU2, MEIKIN, MIS12, MMS19, NAA60, NEK2, NEK6, NR3C1, NSL1, NUMA1, NUP37, NUP43, PMF1, PPP2R1A, PTTG1, RAD21, RAD21L1, REC8, SEH1L, SGO1, SGO2, SLC25A5, SRPK1, STAG1, STAG2, STAG3, UBE2I, USP9X, ZNF207